sorbose dehydrogenase
EC 1.1.99.12
Class: Oxidoreductases > Acting on the CH-OH group of donors > With unknown physiological acceptors
Systematic name: L-sorbose:acceptor 5-oxidoreductase
Also called: L-sorbose:(acceptor) 5-oxidoreductase

[Reaction]
- L-sorbose + acceptor = 5-dehydro-D-fructose + reduced acceptor

[Reactions in KEGG]
- L-Sorbose + Acceptor <=> 5-Dehydro-D-fructose + Reduced acceptor (R01696)

[Substrates]
- L-sorbose; acceptor

[Products]
- 5-dehydro-D-fructose; reduced acceptor

[Comment]
- 2,6-Dichloroindophenol can act as acceptor.

[History]
- EC 1.1.99.12 created 1972

[References]
- Sato K et al. Enzymatic studies on the oxidation of sugar and sugar alcohol. 8. Particle-bound L-sorbose dehydrogenase from Gluconobacter suboxydans. J Biochem (Tokyo) 66:521-7 (1969) PMID:5354025
